One subsystem of Published model iAN840m, a genome-scale metabolic model of an organism that the file does not name: 1 reaction and 1 gene.
The model file names no subsystems; reactions are grouped by the subsystem or pathway that their identifiers have in BiGG, VMH, KEGG or MetaCyc, so a group may be only a fragment of its pathway.

- Betaine aldehyde + H2O_H2O + NAD+ => Glycine betaine + 2 H_H + Nicotinamide adenine dinucleotide reduced in the cytosol. betaine aldehyde dehydrogenase (EC 1.2.1.8), encoded by betB.

Subsystem: Glycine, serine and threonine metabolism